EC 2.8.1.1: thiosulfate sulfurtransferase (BRENDA) (part 2 of 4)

Protein in Rattus norvegicus: studied in [Anosike 1982, Oi 1975, Ihm 1997]; Tst (P24329) [Pavlovskiy 2020]
Reaction and mechanism in Rattus norvegicus: thiosulfate + cyanide = sulfite + thiocyanate + H+ (double displacement mechanism) [Oi 1975]
Natural substrates and products in Rattus norvegicus: thiosulfate + cyanide -> sulfite + thiocyanate [Anosike 1982, Oi 1975, Ihm 1997]
Activators (+) in Rattus norvegicus: 4-carbamothioylphenyl 2-(acetyloxy)benzoate (i.e. H2S-releasing aspirin, ATB-340. Pretreatment by H2S donors NaHS and 4-carbamothioylphenyl 2-(acetyloxy)benzoate in aged rats reduces the oxidative index levels and correlate with thiosulfate-dithiol sulfurtransferase activity) [Pavlovskiy 2020]
Inhibitors (-) in Rattus norvegicus: 2-oxoglutarate (incubation of mitochondria with 2-oxoglutarate causes a significant decrease in activity) [Oi 1975]; anions (inhibited by most anions at rather high concentration, the most active inhibitors are aromatic anions, incubation of mitochondria with sulfate and 2-oxoglutarate causes a significant decrease in activity) [Oi 1975]; citrate [Oi 1975]; DL-isocitrate [Oi 1975]; fumarate [Oi 1975]; malate [Oi 1975]; oxaloacetate [Oi 1975]; pyruvate [Oi 1975]; SO42- (incubation of mitochondria with sulfate causes a significant decrease in activity) [Oi 1975]; succinate [Oi 1975]; sulfite [Oi 1975]; thiocyanate [Oi 1975]
KM in Rattus norvegicus: 5.7 mM for CN- [Anosike 1982]; 22.7 mM for thiosulfate [Anosike 1982]; 127.8 mM for thiosulfate (cytosolic) [Anosike 1982]; 236 mM for thiosulfate (25°C, cytosolic enzyme of cholestatic liver) [Ihm 1997]; 247 mM for thiosulfate (25°C, cytosolic enzyme of apparently operated liver) [Ihm 1997]; 252 mM for thiosulfate (25°C, mitochondrial enzyme of cholestatic liver) [Ihm 1997]; 265 mM for thiosulfate (25°C, mitochondrial enzyme of apparently operated liver) [Ihm 1997]; 581 mM for thiosulfate (25°C, microsomal enzyme of cholestatic liver) [Ihm 1997]; 603 mM for thiosulfate (25°C, microsomal enzyme of apparently operated liver) [Ihm 1997]
Specific activity in Rattus norvegicus: 1.2 µmol/min/mg [Anosike 1982]; 600 µmol/min/mg (main fraction of Sephadex G-200 gel chromatography) [Oi 1975]; up to the 42nd day after a common bile duct ligation rhodanese of cytosol, mitochondria and microsom show a significant decrease in activity, activity of rhodanese in the serum increases markedly with a peak after one day and than decreases gradually to the control level [Ihm 1997]; 0.09 µmol/min/mg (microsomal rhodanese 42 days after common bile duct ligation) [Ihm 1997]; 0.1 µmol/min/mg (microsomal rhodanese 28 days after common bile duct ligation) [Ihm 1997]; 0.12 µmol/min/mg (microsomal rhodanese 14 days after common bile duct ligation) [Ihm 1997]; 0.159 µmol/min/mg (microsomal rhodanese 28 days after common bile duct ligation) [Ihm 1997]; 0.24 µmol/min/mg (microsomal rhodanese 12 h, 14, 28 and 24 days after apparent operation) [Ihm 1997]; 0.25 µmol/min/mg (microsomal rhodanese 1, 2,3 and 7 days after apparent operation) [Ihm 1997]; 0.25 µmol/min/mg (microsomal rhodanese 7 days after common bile duct ligation) [Ihm 1997]; 0.26 µmol/min/mg (microsomal rhodanese 12 h after common bile duct ligation) [Ihm 1997]; 0.289 µmol/min/mg (microsomal rhodanese 28 days after apparent operation) [Ihm 1997]; 0.31 µmol/min/mg (microsomal rhodanese 2 and 3 days after common bile duct ligation) [Ihm 1997]; 0.35 µmol/min/mg (microsomal rhodanese 1 day after common bile duct ligation) [Ihm 1997]; 1.03 µmol/min/mg (cytosolic rhodanese 42 days after common bile duct ligation) [Ihm 1997]; 1.06 µmol/min/mg (cytosolic rhodanese 28 days after common bile duct ligation) [Ihm 1997]; 1.08 µmol/min/mg (mitochondrial rhodanese 42 days after common bile duct ligation) [Ihm 1997]; 1.11 µmol/min/mg (cytosolic rhodanese 14 days after common bile duct ligation) [Ihm 1997]; 1.14 µmol/min/mg (mitochondrial rhodanese 28 days after common bile duct ligation) [Ihm 1997]; 1.35 µmol/min/mg (cytosolic rhodanese 28 days after common bile duct ligation) [Ihm 1997]; 1.68 µmol/min/mg (mitochondrial rhodanese 28 days after common bile duct ligation) [Ihm 1997]; 1.83 µmol/min/mg (cytosolic rhodanese 7 days after common bile duct ligation) [Ihm 1997]; 2.18 µmol/min/mg (mitochondrial rhodanese 14 days after common bile duct ligation) [Ihm 1997]; 2.27 µmol/min/mg (cytosolic rhodanese 3 days after common bile duct ligation) [Ihm 1997]; 2.44 µmol/min/mg (mitochondrial rhodanese 7 days after common bile duct ligation) [Ihm 1997]; 2.5 µmol/min/mg (cytosolic rhodanese 2 days after common bile duct ligation) [Ihm 1997]
Specific activity in Rattus norvegicus: 2.61 µmol/min/mg (cytosolic rhodanese 1 day after common bile duct ligation) [Ihm 1997]; 2.85 µmol/min/mg (cytosolic rhodanese 12 h after common bile duct ligation) [Ihm 1997]; 3.06 µmol/min/mg (cytosolic rhodanese 12 h after apparent operation) [Ihm 1997]; 3.07 µmol/min/mg (cytosolic rhodanese 14 and 42 days after apparent operation) [Ihm 1997]; 3.08 µmol/min/mg (cytosolic rhodanese 3 days after apparent operation) [Ihm 1997]; 3.09 µmol/min/mg (cytosolic rhodanese 7 and 28 days after apparent operation) [Ihm 1997]; 3.1 µmol/min/mg (cytosolic rhodanese 1 and 2 days after apparent operation) [Ihm 1997]; 3.25 µmol/min/mg (mitochondrial rhodanese 3 days after common bile duct ligation) [Ihm 1997]; 3.63 µmol/min/mg (cytosolic rhodanese 28 days after apparent operation) [Ihm 1997]; 3.76 µmol/min/mg (mitochondrial rhodanese 2 days after common bile duct ligation) [Ihm 1997]; 4.02 µmol/min/mg (mitochondrial rhodanese 1 day after common bile duct ligation) [Ihm 1997]; 4.18 µmol/min/mg (mitochondrial rhodanese 12 h after common bile duct ligation) [Ihm 1997]; 4.25 µmol/min/mg (mitochondrial rhodanese 7 and 42 days after apparent operation) [Ihm 1997]; 4.26 µmol/min/mg (mitochondrial rhodanese 14 and 28 days after apparent operation) [Ihm 1997]; 4.3 µmol/min/mg (mitochondrial rhodanese 2 and 3 days after apparent operation) [Ihm 1997]; 4.31 µmol/min/mg (mitochondrial rhodanese 1 day after apparent operation) [Ihm 1997]; 4.35 µmol/min/mg (mitochondrial rhodanese 12 h after apparent operation) [Ihm 1997]; 4.64 µmol/min/mg (mitochondrial rhodanese 28 days after apparent operation) [Ihm 1997]
Localisation in Rattus norvegicus: cytosol [Ihm 1997]; microsome [Ihm 1997]; mitochondrion [Ihm 1997]
Source tissue in Rattus norvegicus: liver [Anosike 1982, Oi 1975, Ihm 1997]; serum [Ihm 1997]
Subunits in Rattus norvegicus: purification yields two active fractions, of 17500 Da and 12600 Da by gel filtration [Oi 1975]
Molecular weight in Rattus norvegicus: 32000 Da [Anosike 1982]
pH optimum in Rattus norvegicus: 7.5 [Anosike 1982]
Temperature optimum in Rattus norvegicus: 20 °C [Anosike 1982]
Purification in Rattus norvegicus: partial [Anosike 1982]
Application in Rattus norvegicus: medicine (adult rats on high fructose diet have 56% decrease in thiosulfate-dithiol sulfurtransferase activity, 35% decrease in cystathionine beta synthase and 48% decrease in cystathionine gamma synthase activity, compared to a standard diet group. Aged rats on high fructose diet have lower activities of all three enzymes versus aged rats on standard diet. Increased activities of all H2S-related enzymes are oberved during induction of acute water immersion restraint stress. In adult rats exposed to stress on high fructose diet and treatment by NaHS, 1.8 times increased activities of cystathionine beta synthase, 1.3 times increased activities of cystathionine gamma synthase, and 69% increased activities of thiosulfate-dithiol sulfurtransferase are seen over adult rats with vehicle. Rats fed by high fructose diet have higher levels of the oxidative index than animals fed by standard diet. The pretreatment by H2S donors NaHS and 4-carbamothioylphenyl 2-(acetyloxy)benzoate in aged rats reduces the oxidative index levels and correlate with thiosulfate-dithiol sulfurtransferase activity) [Pavlovskiy 2020]

Protein in Mus musculus: studied in [Wrobel 1997, Lee 1995, Wrobel 2000, Vazquez 1995, Vazquez 1997, Wrobel 2004, Wrobel 2006, Singh 2013, Morton 2016]; higher enzymic activity in females than in males. Circadian rhythm of enzyme activity in the second week of post-natal development is associated with ultradian components, and around 8 weeks of post-natal development the circadian rhythm is stabilized [Sani 2006]
Natural substrates and products in Mus musculus: thiosulfate + cyanide -> sulfite + thiocyanate [Wrobel 1997, Lee 1995, Wrobel 2000, Vazquez 1997, Singh 2013, Morton 2016]; thiosulfate + cyanide -> sulfite + thiocyanate (involved in hem regulation) [Vazquez 1995]; thiosulfate + cyanide -> sulfite + thiocyanate (enzyme is involved in cyanide detoxification) [Wrobel 2004]
Substrates and products in Mus musculus: cysteine + cyanide -> cyanoalanine + H2S [Wrobel 2000]; thiocystine + cyanide -> ? [Wrobel 2000]; thiosulfate + cyanide -> sulfite + thiocyanate [Vazquez 1995]
Activators (+) in Mus musculus: sulfite (activating effect at high thiosulfate concentrations in p-dimethylaminoazobenzene-treated mice) [Vazquez 1997]
Inhibitors (-) in Mus musculus: Cd2+ (more than 70% inhibition at 0.1 mM) [Lee 1995]; Cu2+ (more than 70% inhibition at 0.1 mM) [Lee 1995]; Hg2+ (more than 70% inhibition at 0.1 mM) [Lee 1995]; Ni2+ (more than 70% inhibition at 0.1 mM) [Lee 1995]; Zn2+ (more than 70% inhibition at 0.1 mM) [Lee 1995]; sulfite (competitive inhibition against thiosulfate in untreated mice, activating effect activity at high thiosulfate concentrations in p-dimethylaminoazobenzene-treated mice) [Vazquez 1997]; thiosulfate (non competitive against cyanide) [Vazquez 1997]
KM in Mus musculus: 8.3 mM for thiosulfate (25°C, pH 9.4) [Lee 1995]; 12.5 mM for CN- (25°C, pH 9.4) [Lee 1995]; 0.61 mM for CN- (37°C, pH 6.5, mitochondrial enzyme of p-dimethylaminoazobenzene-treated mice) [Vazquez 1995]; 1.11 mM for CN- (37°C, pH 6.5, cytosolic enzyme of p-dimethylaminoazobenzene-treated mice) [Vazquez 1995]; 4.58 mM for thiosulfate (37°C, pH 6.5, cytosolic enzyme of p-dimethylaminoazobenzene-treated mice) [Vazquez 1995]; 6.37 mM for CN- (37°C, pH 6.5, mitochondrial enzyme of untreated mice) [Vazquez 1995]; 6.79 mM for CN- (37°C, pH 6.5, cytosolic enzyme of untreated mice) [Vazquez 1995]; 31.75 mM for thiosulfate (37°C, pH 6.5, mitochondrial enzyme of p-dimethylaminoazobenzene-treated mice) [Vazquez 1995]; 65.66 mM for thiosulfate (37°C, pH 6.5, cytosolic enzyme of untreated mice) [Vazquez 1995]; 190 mM for thiosulfate (37°C, pH 6.5, mitochondrial enzyme of untreated mice) [Vazquez 1995]
Specific activity in Mus musculus: 0.069 µmol/min/mg (rhodanese activity in the Ehrlich ascites tumor cells of tumor-bearing mouse on the fourth day after intraperitoneal administration of methionine) [Wrobel 1997]; 0.071 µmol/min/mg (rhodanese activity in the Ehrlich ascites tumor cells of tumor-bearing mouse on the fourth day after intraperitoneal administration of 0.9% NaCl as control) [Wrobel 1997]; 0.071 µmol/min/mg (rhodanese activity in the Ehrlich ascites tumor cells of tumor-bearing mouse on the fourth day after intraperitoneal administration of thiosulfate) [Wrobel 1997]; 0.077 µmol/min/mg (rhodanese activity in the Ehrlich ascites tumor cells of tumor-bearing mouse on the fourth day after intraperitoneal administration of cysteine) [Wrobel 1997]; 0.078 µmol/min/mg (rhodanese activity in the Ehrlich ascites tumor cells of tumor-bearing mouse on the fourth day after intraperitoneal administration of thiocystine) [Wrobel 1997]; 0.085 µmol/min/mg (rhodanese activity in the Ehrlich ascites tumor cells of tumor-bearing mouse on the fourth day after intraperitoneal administration of 2-methyl-thiazolidine-4-carboxylic acid) [Wrobel 1997]; 0.09 µmol/min/mg (rhodanese activity in the Ehrlich ascites tumor cells of tumor-bearing mouse on the fourth day after intraperitoneal administration of thiazolidine-4-carboxylic acid) [Wrobel 1997]; 0.113 µmol/min/mg (rhodanese activity in the Ehrlich ascites tumor cells of tumor-bearing mouse on the fourth day after intraperitoneal administration of 2-methyl-thiazolidine-2,4-dicarboxylic acid) [Wrobel 1997]; 0.23 µmol/min/mg (rhodanese activity in the liver of tumor-bearing mouse on the fourth day after intraperitoneal administration of cysteine) [Wrobel 1997]; 0.36 µmol/min/mg (rhodanese activity in the liver of tumor-bearing mouse on the fourth day after intraperitoneal administration of thiosulfate) [Wrobel 1997]; 0.362 µmol/min/mg (rhodanese activity in the liver of tumor-bearing mouse on the fourth day after intraperitoneal administration of 2-methyl-thiazolidine-2,4-dicarboxylic acid) [Wrobel 1997]; 0.37 µmol/min/mg (rhodanese activity in the liver of tumor-bearing mouse on the fourth day after intraperitoneal administration of 0.9% NaCl as control) [Wrobel 1997]; 0.374 µmol/min/mg (rhodanese activity in the liver of tumor-bearing mouse on the fourth day after intraperitoneal administration of 2-methyl-thiazolidine-4-carboxylic acid) [Wrobel 1997]; 0.376 µmol/min/mg (rhodanese activity in the liver of tumor-bearing mouse on the fourth day after intraperitoneal administration of methionine) [Wrobel 1997]
Specific activity in Mus musculus: 0.4 µmol/min/mg (rhodanese activity in the liver of tumor-bearing mouse on the fourth day after intraperitoneal administration of thiocystine) [Wrobel 1997]; 0.476 µmol/min/mg (rhodanese activity in the liver of tumor-bearing mouse on the fourth day after intraperitoneal administration of thiazolidine-4-carboxylic acid) [Wrobel 1997]; 1071 µmol/min/mg (after Sephacryl S-200-HR gel filtration) [Lee 1995]
Function in Mus musculus: malfunction (enzyme-deficient mice show markedly exacerbated diabetes) [Morton 2016]; physiological function (enzyme overexpression in adipocytes protects mice from diet-induced obesity and insulin-resistant diabetes) [Morton 2016]
Expression in Mus musculus: up-regulated (the hepatic and renal enzyme activity increases by 0.5 LD50 potassium cyanide) [Singh 2013]
Localisation in Mus musculus: cytosol [Vazquez 1995, Vazquez 1997]; mitochondrion [Vazquez 1995, Vazquez 1997, Singh 2013, Morton 2016]
Source tissue in Mus musculus: Ehrlich ascites carcinoma cell [Wrobel 1997]; liver [Wrobel 1997, Lee 1995, Wrobel 2000, Vazquez 1995, Vazquez 1997, Wrobel 2004, Singh 2013]; brain (telencephalon, diencephalon, mesencephalon and rhombencephalon) [Wrobel 2004]; diencephalon [Wrobel 2004]; kidney [Wrobel 2004, Singh 2013]; mesencephalon [Wrobel 2004]; rhombencephalon [Wrobel 2004]; telencephalon [Wrobel 2004]; circadian rhythm stabilization of enzyme activity is age-dependent [Sani 2006]; brain (sites of enzyme activity are revealed as punctuate, granular dark dots, abundant in the region of the telencephalon in the astroglia cells and in the region of the mesencephalon in the hippocampus) [Wrobel 2006]; brain [Singh 2013]; adipocyte [Morton 2016]
Subunits in Mus musculus: monomer (1 * 34000, SDS-PAGE) [Lee 1995]
Molecular weight in Mus musculus: 34000 Da (1 * 34000, SDS-PAGE) [Lee 1995]; 34800 Da (gel filtration) [Lee 1995]
pH optimum in Mus musculus: 9.4 [Lee 1995]; cytoplasmic enzyme exhibits a more acidic pH-optimum than the mitochondrial enzyme [Vazquez 1995]
Temperature optimum in Mus musculus: 25 °C [Lee 1995]; 30 °C (mitochondrial and cytosolic enzyme of p-dimethylaminoazobenzene-treated mice) [Vazquez 1995]; 73 °C (mitochondrial and cytosolic enzyme of untreated mice) [Vazquez 1995]
Temperature range in Mus musculus: 50 °C [Lee 1995]
pI in Mus musculus: 6.6 (isoelectric focusing in Phast Gel isoelectric focusing gel with pH range: 3 - 9) [Lee 1995]
Storage in Mus musculus: -70°C, 3 weeks, enzyme splits in two identical subunits with a molecular weight of 17000 Da [Lee 1995]
Application in Mus musculus: medicine (enzyme mRNA expression in adipose tissue correlates positively with insulin sensitivity in adipose tissue and negatively with fat mass. Genetic enzyme identification as a beneficial regulator of adipocyte mitochondrial function has therapeutic significance for individuals with type 2 diabetes) [Morton 2016]
Names used in Mus musculus: TST [Singh 2013, Morton 2016]; rhodanese [Morton 2016]

Protein in Escherichia coli: studied in [Westley 1973, Alexander 1987, Ray 2000, Adams 2002]
Reaction and mechanism in Escherichia coli: thiosulfate + cyanide = sulfite + thiocyanate + H+ (mechanism) [Westley 1973]; thiosulfate + cyanide = sulfite + thiocyanate + H+ (double displacement mechanism) [Alexander 1987]
Natural substrates and products in Escherichia coli: thiosulfate + cyanide <=> sulfite + thiocyanate (overview: function of the enzyme in certain bacterial species) [Westley 1973]; thiosulfate + cyanide -> sulfite + thiocyanate (role in aerobic energy metabolism) [Alexander 1987]; thiosulfate + cyanide -> sulfite + thiocyanate [Ray 2000, Adams 2002]
Substrates and products in Escherichia coli: alkyl sulfinate + cyanide <=> ? [Westley 1973]; aryl sulfinate + cyanide -> ? [Westley 1973]; no substrates: dithiols which oxidize to cyclic disulfides having more than 5 ring members, i.e. larger than the dithiolane ring of oxidized lipoate [Westley 1973]; thiosulfate + borohydride -> ? [Westley 1973]; thiosulfate + cyanide <=> sulfite + thiocyanate [Westley 1973]; thiosulfate + dithionite -> ? [Westley 1973]; thiosulfate + sulfite <=> sulfite + thiosulfate [Westley 1973]; thiosulfonate + cyanide -> ? [Westley 1973]; thiosulfate + cyanide -> sulfite + thiocyanate [Alexander 1987]; thiosulfate + dihydrolipoate -> ? (more efficient than cyanide) [Alexander 1987]; thioredoxin + thiosulfate -> ? [Ray 2000]
Inhibitors (-) in Escherichia coli: CN- [Westley 1973]; dithioerythritol [Westley 1973]; dithiothreitol [Westley 1973]; SO32- [Westley 1973]; 2,4-dinitrofluorobenzene [Alexander 1987]; iodoacetate [Alexander 1987]; 5,5'-dithiobis(2-nitrobenzoic acid) [Ray 2000]; thiosulfate (substrate inhibition at low concentrations of cyanide) [Ray 2000]
KM in Escherichia coli: 0.034 mM for thioredoxin (2°C, pH 8.6) [Ray 2000]; 17 mM for CN- (2°C, pH 8.6) [Ray 2000]; 78 mM for thiosulfate (2°C, pH 8.6) [Ray 2000]; 4.6 mM for thiosulfate (25°C, pH 8.6) [Adams 2002]; 27 mM for CN- (25°C, pH 8.6) [Adams 2002]
kcat in Escherichia coli: 260 s-1 for thiosulfate [Alexander 1987]; 230 s-1 for thiosulfate (2°C, pH 8.6) [Ray 2000]
Specific activity in Escherichia coli: 700 µmol/min/mg (preparative polyacrylamide gel electrophoresis) [Alexander 1987]; 21 µmol/min/mg [Ray 2000]
Subunits in Escherichia coli: dimer [Westley 1973]; dimer (alpha2, 2 * 12100, calculated from nucleotide sequence and SDS-PAGE) [Ray 2000]; x * 11000, SDS-PAGE [Adams 2002]
Molecular weight in Escherichia coli: 14000 Da (gel filtration, autooxidation to a polymeric form which is probably an inert dimer) [Alexander 1987]; 12100 Da (alpha2, 2 * 12100, calculated from nucleotide sequence and SDS-PAGE) [Ray 2000]; 22500 Da (gel filtration) [Ray 2000]; 11000 Da (x * 11000, SDS-PAGE) [Adams 2002]
Cloning in Escherichia coli: expression of PspE in Escherichia coli [Adams 2002]
Purification in Escherichia coli: GlpE [Ray 2000]; PspE [Adams 2002]

Protein in Aquifex aeolicus: studied in [Giuliani 2007, Giuliani 2010]
Substrates and products in Aquifex aeolicus: polysulfide + cyanide -> ? + thiocyanate [Giuliani 2007]; tetrathionate + cyanide -> ? + thiocyanate [Giuliani 2007]; thiosulfate + cyanide -> sulfite + thiocyanate [Giuliani 2007, Giuliani 2010]; no activity with mercaptopyruvate as sulfur donor [Giuliani 2010]
Inhibitors (-) in Aquifex aeolicus: iodoacetamide (complete inhibition at 20 mM) [Giuliani 2010]
KM in Aquifex aeolicus: 0.05 mM for Polysulfide (pH 9.0, 80°C) [Giuliani 2007]; 2.1 mM for cyanide (pH 9.0, 80°C) [Giuliani 2007]; 5.7 mM for thiosulfate (pH 9.0, 80°C) [Giuliani 2007]; 6.9 mM for tetrathionate (pH 9.0, 80°C) [Giuliani 2007]; 1 mM for thiosulfate (apparent value, in 100 mM Tris-HCl, pH 9.0, 10 mM KCN, at 85°C) [Giuliani 2010]; 1.7 mM for cyanide (apparent value, in 100 mM Tris-HCl, pH 9.0, 10 mM KCN, at 85°C) [Giuliani 2010]
kcat in Aquifex aeolicus: 400 s-1 for thiosulfate (in 100 mM Tris-HCl, pH 9.0, 10 mM KCN, at 85°C) [Giuliani 2010]
Specific activity in Aquifex aeolicus: 850 µmol/min/mg (pH 9.0, 80°C) [Giuliani 2007]
Expression in Aquifex aeolicus: up-regulated (the expression of the aq-1599 gene is induced in the presence of elemental sulfur) [Giuliani 2010]
Localisation in Aquifex aeolicus: periplasm [Giuliani 2007, Giuliani 2010]
Subunits in Aquifex aeolicus: dimer (2 * 12804, calculated, 2 * 12800, mass spectrometry, enzyme is in equilibrium between monomer, dimer and tetramer with shift to the tetrameric state in presence of substrate) [Giuliani 2007]; monomer (1 * 12804, calculated, 1 * 12800, mass spectrometry, enzyme is in equilibrium between monomer, dimer and tetramer with shift to the tetrameric state in presence of substrate) [Giuliani 2007]; tetramer (4 * 12804, calculated, 4 * 12800, mass spectrometry, enzyme is in equilibrium between monomer, dimer and tetramer with shift to the tetrameric state in presence of substrate) [Giuliani 2007]; homotetramer (4 * 18000, SDS-PAGE) [Giuliani 2010]; homotetramer (4 * 15000, calculated from amino acid sequence) [Giuliani 2010]
Molecular weight in Aquifex aeolicus: 12800 Da (1 * 12804, calculated, 1 * 12800, mass spectrometry, enzyme is in equilibrium between monomer, dimer and tetramer with shift to the tetrameric state in presence of substrate) [Giuliani 2007]; 12800 Da (2 * 12804, calculated, 2 * 12800, mass spectrometry, enzyme is in equilibrium between monomer, dimer and tetramer with shift to the tetrameric state in presence of substrate) [Giuliani 2007]; 12800 Da (4 * 12804, calculated, 4 * 12800, mass spectrometry, enzyme is in equilibrium between monomer, dimer and tetramer with shift to the tetrameric state in presence of substrate) [Giuliani 2007]; 12804 Da (1 * 12804, calculated, 1 * 12800, mass spectrometry, enzyme is in equilibrium between monomer, dimer and tetramer with shift to the tetrameric state in presence of substrate) [Giuliani 2007]; 12804 Da (2 * 12804, calculated, 2 * 12800, mass spectrometry, enzyme is in equilibrium between monomer, dimer and tetramer with shift to the tetrameric state in presence of substrate) [Giuliani 2007]; 12804 Da (4 * 12804, calculated, 4 * 12800, mass spectrometry, enzyme is in equilibrium between monomer, dimer and tetramer with shift to the tetrameric state in presence of substrate) [Giuliani 2007]; 15000-50000 Da [Giuliani 2007]; 15000 Da (4 * 15000, calculated from amino acid sequence) [Giuliani 2010]; 18000 Da (4 * 18000, SDS-PAGE) [Giuliani 2010]; 65000 Da (SDS-PAGE) [Giuliani 2010]
pH optimum in Aquifex aeolicus: 9 [Giuliani 2007]
pH range in Aquifex aeolicus: 7 (no residual activity below) [Giuliani 2007]
Temperature optimum in Aquifex aeolicus: 80 °C [Giuliani 2007]
Temperature range in Aquifex aeolicus: 25 °C (8% of maximum activity) [Giuliani 2007]
Crystal structure in Aquifex aeolicus: homology modeling of structure. The potential active site is located between a central beta strand and an alpha helix. Residues R30, E34 are involved in substrate binding [Giuliani 2007]
Names used in Aquifex aeolicus: Aq-477 [Giuliani 2007]; Aq-1599 [Giuliani 2010]; RhdB2 [Giuliani 2010]; rhodanese [Giuliani 2010]; thiosulfate cyanide sulfurtransferase [Giuliani 2010]; thiosulfate:cyanide transferase [Giuliani 2010]; TST [Giuliani 2010]

Protein in Canis lupus familiaris: studied in [Westley 1973, Aminlari 1994]; comparison of enzyme activity with several tissues of sheep, cattle, goat, camel, horse, dog, chicken and human [Aminlari 2007]
Reaction and mechanism in Canis lupus familiaris: thiosulfate + cyanide = sulfite + thiocyanate + H+ (mechanism) [Westley 1973]
Natural substrates and products in Canis lupus familiaris: thiosulfate + cyanide <=> sulfite + thiocyanate (cyanide-detoxifying function) [Westley 1973]; thiosulfate + cyanide <=> sulfite + thiocyanate (overview: function of the enzyme in certain bacterial species) [Westley 1973]; thiosulfate + cyanide -> sulfite + thiocyanate [Aminlari 1994]
Substrates and products in Canis lupus familiaris: alkyl sulfinate + cyanide <=> ? [Westley 1973]; aryl sulfinate + cyanide -> ? [Westley 1973]; no substrates: dithiols which oxidize to cyclic disulfides having more than 5 ring members, i.e. larger than the dithiolane ring of oxidized lipoate [Westley 1973]; thiosulfate + borohydride -> ? [Westley 1973]; thiosulfate + cyanide <=> sulfite + thiocyanate [Westley 1973]; thiosulfate + dithionite -> ? [Westley 1973]; thiosulfate + sulfite <=> sulfite + thiosulfate [Westley 1973]; thiosulfonate + cyanide -> ? [Westley 1973]
Inhibitors (-) in Canis lupus familiaris: CaCl2 (0.02 M, 35% inhibition) [Westley 1973]; CN- [Westley 1973]; dithioerythritol [Westley 1973]; dithiothreitol [Westley 1973]; SO32- [Westley 1973]
Specific activity in Canis lupus familiaris: 0.02 µmol/min/mg (enzyme from lung, pH 9.2, 37°C) [Aminlari 2007]; 0.04 µmol/min/mg (enzyme from muscle, pH 9.2, 37°C) [Aminlari 2007]; 0.06 µmol/min/mg (enzyme from kidney, pH 9.2, 37°C) [Aminlari 2007]; 0.07 µmol/min/mg (enzyme from stomach, pH 9.2, 37°C) [Aminlari 2007]; 0.18 µmol/min/mg (enzyme from liver, pH 9.2, 37°C) [Aminlari 2007]; 0.32 µmol/min/mg (enzyme from brain, pH 9.2, 37°C) [Aminlari 2007]
Localisation in Canis lupus familiaris: mitochondrion [Westley 1973]
Source tissue in Canis lupus familiaris: adrenal gland [Westley 1973]; erythrocyte [Westley 1973]; hepatoma cell (only about 20% of the activity of normal liver) [Westley 1973]; liver [Westley 1973, Aminlari 2007]; in all mammalian tissues except blood and muscle [Westley 1973]; in all parts of the respiratory system [Aminlari 1994]; brain [Aminlari 2007]; epithelium (of rumen) [Aminlari 2007]; kidney (cortex and medula) [Aminlari 2007]; lung [Aminlari 2007]; muscle (and muscular layer of rumen) [Aminlari 2007]; stomach [Aminlari 2007]

Protein in Ovis aries: studied in [Aminlari 1994, Al-Qarawi 2001]; comparison of enzyme activity with several tissues of cattle, goat, camel, horse, dog, chicken and human [Aminlari 2007]
Natural substrates and products in Ovis aries: thiosulfate + cyanide -> sulfite + thiocyanate [Aminlari 1994, Al-Qarawi 2001]
Specific activity in Ovis aries: 0.014 µmol/min/mg (intestine) [Al-Qarawi 2001]; 0.026 µmol/min/mg (abomasum) [Al-Qarawi 2001]; 0.029 µmol/min/mg (rumen) [Al-Qarawi 2001]; 0.046 µmol/min/mg (omasum) [Al-Qarawi 2001]; 0.32 µmol/min/mg (muscle) [Al-Qarawi 2001]; 0.56 µmol/min/mg (spleen) [Al-Qarawi 2001]; 0.619 µmol/min/mg (kidney) [Al-Qarawi 2001]; 0.903 µmol/min/mg (liver) [Al-Qarawi 2001]; 0.04 µmol/min/mg (enzyme from muscle, pH 9.2, 37°C) [Aminlari 2007]; 0.09 µmol/min/mg (enzyme from muscular layer of rumen, pH 9.2, 37°C) [Aminlari 2007]; 0.09 µmol/min/mg (enzyme from stomach, pH 9.2, 37°C) [Aminlari 2007]; 0.24 µmol/min/mg (enzyme from kidney medula, pH 9.2, 37°C) [Aminlari 2007]; 0.24 µmol/min/mg (enzyme from lung, pH 9.2, 37°C) [Aminlari 2007]; 0.48 µmol/min/mg (enzyme from brain, pH 9.2, 37°C) [Aminlari 2007]; 1.7 µmol/min/mg (enzyme from kidney cortex, pH 9.2, 37°C) [Aminlari 2007]; 5.21 µmol/min/mg (enzyme from liver, pH 9.2, 37°C) [Aminlari 2007]; 16.3 µmol/min/mg (enzyme from epithelial layer of rumen, pH 9.2, 37°C) [Aminlari 2007]
Localisation in Ovis aries: cytosol [Al-Qarawi 2001]; mitochondrion [Al-Qarawi 2001]
Source tissue in Ovis aries: in all parts of the respiratory system [Aminlari 1994]; abomasum [Al-Qarawi 2001]; intestine [Al-Qarawi 2001]; kidney [Al-Qarawi 2001]; liver [Al-Qarawi 2001, Aminlari 2007]; muscle [Al-Qarawi 2001]; omasum [Al-Qarawi 2001]; rumen [Al-Qarawi 2001]; spleen [Al-Qarawi 2001]; brain [Aminlari 2007]; epithelium (of rumen) [Aminlari 2007]; kidney (cortex and medula) [Aminlari 2007]; lung [Aminlari 2007]; muscle (and muscular layer of rumen) [Aminlari 2007]; stomach [Aminlari 2007]

References:
[Anosike 1982] Anosike, E.O.; Jack, A.S. A comparison of some biochemical properties of liver thiosulphate sulphurtransferase from guinea pig (Lepus caniculus) & albino rat (1982), Indian J. Biochem. Biophys., 19, 13-16.
[Westley 1973] Westley, J. Rhodanese (1973), Adv. Enzymol. Relat. Areas Mol. Biol., 39, 327-368.
[Oi 1975] Oi, S. Inhibition of rat liver rhodanese by di-, tricarboxylic, and alpha-keto acids (1975), J. Biochem., 78, 825-834.
[Alexander 1987] Alexander, K.; Volini, M. Properties of an Escherichia coli rhodanese (1987), J. Biol. Chem., 262, 6595-6604.
[Ray 2000] Ray, W.K.; Zeng, G.; Potters, M.B.; Mansuri, A.M.; Larson, T.J. Characterization of a 12-kilodalton rhodanese encoded by glpE of Escherichia coli and its interaction with thioredoxin (2000), J. Bacteriol., 182, 2277-2284.
[Adams 2002] Adams, H.; Teertstra, W.; Koster, M.; Tommassen, J. PspE (phage-shock protein E) of Escherichia coli is a rhodanese (2002), FEBS Lett., 518, 173-176.
[Wrobel 1997] Wrobel, M.; Wlodek, L. Effects of thiazolidine-4(R)-carboxylates and other low-molecular-weight sulfur compounds on the activity of mercaptopyruvate sulfurtransferase, rhodanese, and cystathionase in Ehrlich ascites tumor cell and tumor-bearing mouse liver (1997), Amino Acids, 12, 309-314.
[Lee 1995] Lee, C.Y.; Hwang, J.H.; Lee, Y.S.; Cho, K.S. Purification and characterization of mouse liver rhodanese (1995), J. Biochem. Mol. Biol., 28, 170-176.
[Wrobel 2000] Wrobel, M.; Papla, B. Rhodanese activity and total sulfur content in frog and mouse liver (2000), Folia Histochem. Cytobiol., 38, 11-17.
[Vazquez 1995] Vazquez, E.; Polo, C.; Stedile, G.; Schebor, C.; Karahanian, E.; Batlle, A. Isolation and partial purification of mitochondrial and cytosolic rhodanese from liver of normal and p-dimethylaminoazobenzene treated mice (1995), Int. J. Biochem. Cell Biol., 27, 523-529.
[Vazquez 1997] Vazquez, E.; Gazzaniga, S.; Polo, C.; Batlle, A. Mitochondrial and cytosolic rhodanese from liver of DAB-treated mice. III. Inhibition kinetic studies (1997), Cancer Biochem. Biophys., 15, 285-293.
[Ihm 1997] Ihm, J.S.; Kim, Y.H. Thiosulfate sulfurtransferase and UDP-glucuronosyltransferase activities in cholestatic rat liver induced by common bile duct ligation (1997), Exp. Mol. Med., 29, 197-201.
[Aminlari 1994] Aminlari, M.; Vaseghi, T.; Ali Kargar, M. The cyanide-metabolizing enzyme rhodanese in different parts of the respiratory systems of sheep and dog (1994), Toxicol. Appl. Pharmacol., 124, 67-71.
[Al-Qarawi 2001] Al-Qarawi, A.A.; Mousa, H.M.; Ali, B.H. Tissue and intracellular distribution of rhodanese and mercaptopyruvate sulfurtransferase in ruminants and birds (2001), Vet. Res., 32, 63-70.
[Wrobel 2004] Wrobel, M.; Jurkowska, H.; Sliwa, L.; Srebro, Z. Sulfurtransferases and cyanide detoxification in mouse liver, kidney, and brain (2004), Toxicol. Mech. Methods, 14, 331-337.
[Sani 2006] Sani, M.; Gadacha, W.; Boughattas, N.A.; Reinberg, A.; Ben Attia, M. Circadian and ultradian (12 h) rhythms of hepatic thiosulfate sulfurtransferase (rhodanese) activity in mice during the first two months of life (2006), Chronobiol. Int., 23, 551-563.
[Aminlari 2007] Aminlari, M.; Malekhusseini, A.; Akrami, F.; Ebrahimnejad, H. Cyanide-metabolizing enzyme rhodanese in human tissues: comparison with domestic animals (2007), Comp. Clin. Pathol., 16, 47-51.
[Giuliani 2007] Giuliani, M.C.; Tron, P.; Leroy, G.; Aubert, C.; Tauc, P.; Giudici-Orticoni, M.T. A new sulfurtransferase from the hyperthermophilic bacterium Aquifex aeolicus. Being single is not so simple when temperature gets high (2007), FEBS J., 274, 4572-4587.
[Wrobel 2006] Wrobel, M.; Czubak, J.; Srebro, Z.; Jurkowska, H. Rhodanese in mouse brain: regional differences and their metabolic implications (2006), Toxicol. Mech. Methods, 16, 169-172.
[Giuliani 2010] Giuliani, M.C.; Jourlin-Castelli, C.; Leroy, G.; Hachani, A.; Giudici-Orticoni, M.T. Characterization of a new periplasmic single-domain rhodanese encoded by a sulfur-regulated gene in a hyperthermophilic bacterium Aquifex aeolicus (2010), Biochimie, 92, 388-397.
[Singh 2013] Singh, P.; Rao, P.; Bhattacharya, R. Dose and time-dependent effects of cyanide on thiosulfate sulfurtransferase, 3-mercaptopyruvate sulfurtransferase, and cystathionine lambda-lyase activities (2013), J. Biochem. Mol. Toxicol., 27, 499-507.
[Morton 2016] Morton, N.M.; Beltram, J.; Carter, R.N.; Michailidou, Z.; Gorjanc, G.; McFadden, C.; Barrios-Llerena, M.E.; Rodriguez-Cuenca, S.; Gibbins, M.T.; Aird, R.E.; Moreno-Navarrete, J.M.; Munger, S.C.; Svenson, K.L.; Gastaldello, A.; Ramage, L.; Naredo, G.; Zeyda, M.; Wang, Z.V.; Howie, A.F.; Saari, A.; Sipila, P. Genetic identification of thiosulfate sulfurtransferase as an adipocyte-expressed antidiabetic target in mice selected for leanness (2016), Nat. Med., 22, 771-779.
[Pavlovskiy 2020] Pavlovskiy, Y.; Yashchenko, A.; Zayachkivska, O. H2S donors reverse age-related gastric malfunction impaired due to fructose-induced injury via CBS, CSE, and TST expression (2020), Front. Pharmacol., 11, 1134 .